MYO15B (Homo sapiens): relations recorded in Comparative Toxicogenomics Database

MYO15B is affected by 1-Hydroxypyrene [PMID 21854004]; Aflatoxin B2 alpha [PMID 30157460]; BKM120 [PMID 36139627]; FR900359 [PMID 37730182]; acrylamide [PMID 32763439]; amphotericin B [PMID 28534445]; aristolochic acid A [PMID 33212167]; benzo[a]pyrene [PMID 27901495]; bis(2-ethylhexyl) phthalate [PMID 31163220]; bisphenol A [PMID 31601247]; cadmium atom [PMID 35301059]; caffeine [PMID 35688186]; cisplatin [PMID 27392435]; nickel atom [PMID 25583101]; ozone [PMID 35430440]; paracetamol [PMID 21420995, 29067470]; sodium arsenite [PMID 34032870]; sotorasib [PMID 36139627]; trametinib [PMID 36139627]; tris(2-butoxyethyl) phosphate [PMID 29024780]; valproic acid [PMID 29154799].